Reaction: propanoate (MNXM1094052) + H(+) (MNXM1) + phosphate (MNXM9) = propanoyl phosphate (MNXM1499) + H2O (WATER)
Mass and charge balanced.

The same reaction in each source database:
- SABIO-RK: H2O + Propanoyl phosphate = Phosphate + Propanoate

Names: acylphosphatase
EC numbers: 3.6.1.7 (acylphosphatase)
Source identifiers: SABIO-RK 12501
MetaNetX MNXR131380
